# RFX4 (regulatory factor X4)

Organism: Homo sapiens
Source: CollecTRI2
Regulator class: DNA-binding transcription factor
Content: signed links from curated resources and from text mining of abstracts (ExTRI2); counts in brackets are statements of an increase or a decrease

Activated targets (3):
- MSI1 (musashi RNA binding protein 1): ExTRI2; PMID 25058468
- IFT172 (intraflagellar transport 172): ExTRI2, SIGNOR (3 up, 0 down); PMID 19887680
- TFF1 (trefoil factor 1): GEREDB; PMID 11559547

Targets with no sign in the literature, given a positive sign by the database's default rules (1):
- ESR1 (estrogen receptor 1): GEREDB; PMID 15598686
